Proposed pathway for C–H amination of aldehydes with fluoroaryl azides via [Co(Por)]-based metalloradical catalysis
Selective Radical Amination of Aldehydic C(sp2)–H Bonds with Fluoroaryl Azides via Co(II)-Based Metalloradical Catalysis: Synthesis of N-Fluoroaryl Amides from Aldehydes under Neutral and Nonoxidative Conditions. Li-Mei Jin, et al. Chem Sci. ;5(6):2422-2427. PMC4111259, F2
